Pathway figure: Glucose, fatty acid (FA) and glutamine metabolic pathways
Paper: A Role for the Warburg Effect in Preimplantation Embryo Development: Metabolic Modification to Support Rapid Cell Proliferation. Rebecca L. Krisher, et al. Mol Reprod Dev. ;79(5):311-320. PMC3328638, F1
Text mining of the figure suggests these Homo sapiens genes: G6PD, HK2, TIGAR, TKT, PDK1

Caption: Glucose, fatty acid (FA) and glutamine metabolic pathways. Enzymes are in red ovals; end products are in yellow stars. Glycolysis is color-coded purple; the pentose phosphate pathway (PPP) is medium blue; the tricarboxylic acid cycle (TCA) cycle and oxidative phosphorylation (oxphos) are brown; fatty acid oxidation (FAO) is orange; and glutaminolysis is pink. G6P, glucose-6-phosphate; F6P, fructose-6-phosphate; FBP, fructose bis-phosphate; G3P, glucose-3- phosphate; phosphoenolpyruvate. Enzyme are as abbreviated as in the text.
